# senescence-induced receptor-like serine/threonine-protein kinase
KEGG ortholog K16224
Symbol: FRK1

[Pathways]
  MAPK signaling pathway - plant (map04016)
  Plant-pathogen interaction (map04626)

[Functional classification]
  KEGG Orthology (KO) > Brite Hierarchies > Protein families: metabolism > Protein kinases
  Protein kinases > Serine/threonine kinases: Other > Other

[Genes in model organisms]
  Arabidopsis thaliana (thale cress): FRK1

[References]
  Robatzek S and Somssich IE. Targets of AtWRKY6 regulation during plant senescence and pathogen defense. Genes Dev 16:1139-49 (2002) doi:10.1101/gad.222702
  Hsu FC et al. Submergence confers immunity mediated by the WRKY22 transcription factor in Arabidopsis. Plant Cell 25:2699-713 (2013) doi:10.1105/tpc.113.114447
